Organism: Corynebacterium glutamicum (strain R)

Member: Coproporphyrin III ferrochelatase, gene cpfC (cgR_1595), UniProt A4QEC1, EC 4.99.1.9
  coproporphyrin III + Fe(2+) => Fe-coproporphyrin III + 2 H(+) [RHEA:49572]
  Location: Cytoplasm
  Function: Involved in coproporphyrin-dependent heme b biosynthesis. Catalyzes the insertion of ferrous iron into coproporphyrin III to form Fe-coproporphyrin III.
  Evidence for the pathway: by sequence model

Pathway: protoheme biosynthesis (porphyrin-containing compound metabolism) in Corynebacterium glutamicum (strain R).
